Pathway figure: CircRNA regulates cell proliferation
Paper: The emerging roles and functions of circular RNAs and their generation. Chun-Ying Yu, et al. J Biomed Sci. 2019;26:29. PMC6485060, F2
Automatic matches of the figure's words to Homo sapiens gene names (unchecked): FGF2, EGFR, IGF1R, CDR1-AS, CDK6, E2F3, ITCH, PTEN, APC, CBL, CTNNB1, CDK2
Automatic matches of the figure's words to Mus musculus gene names (unchecked): Fgf2, Egfr, Igf1r, Cdk6, E2f3, Itch, Pten, Apc, Cbl, Ctnnb1, Cdk2, Apk

Caption: CircRNA regulates cell proliferation. CircRNA regulates cell proliferation through multiple factors, including (a) FGF2 and EGFR in MAPK/ERK pathway, (b) PI3K in PI3K/AKT pathway, (c) WNT2, FZD4, ITCH, CBL, APC2, and β-catenin in WNT/β -catenin pathway, and (d) CDK6, E2F3, PTEN, P21 and CDK2 that regulate cell cycle. CircRNAs promote or inhibit cells proliferation are labeled by black and red, respectively
